A lipid-related gene of Rattus norvegicus (LIPID MAPS Proteome Database).

KEGG pathways: Glycosylphosphatidylinositol(GPI)-anchor biosynthesis; Metabolic pathways
Reactome pathways: Attachment of GPI anchor to uPAR; Metabolism of proteins; Post-translational modification: synthesis of GPI-anchored proteins; Post-translational protein modification
GO function: GPI-anchor transamidase activity (IEA)
GO process: attachment of GPI anchor to protein (IEA); neuron apoptotic process (IEA); neuron differentiation (IEA)
GO component: GPI-anchor transamidase complex (IEA); cytoplasmic membrane-bounded vesicle (IEA)
Domains: GPI transamidase component PIG-T

The entry described above is Pigt, phosphatidylinositol glycan anchor biosynthesis, class T (Rattus norvegicus).